LDL endocytosis
Signed pathway graph from Reactome. Organism: Homo sapiens.

LDLRAP1 activates or gives rise to (+) LDL:LDLR complex
LDL is a complex of LDL:LDLR complex
LDL:LDLR complex is a complex of LDL, LDLR
LDL:LDLR complex activates or gives rise to (+) LDL:LDLR complex
LDLR is released or formed from LDL:LDLR complex
LDLR activates or gives rise to (+) LDLR

Genes (2): LDLR, LDLRAP1